Caption: Acetylation/deacetylation pathway in P. falciparum. A vast number of proteins in a cell can undergo acetylation. Histones are one of the best studied targets of epigenetic modifications including acetylation. Acetylated (black triangles) histone tails (specifically Lys residues) are usually a part of transcriptionally-permissive (eu)chromatin (see top green panel). On these histones DNA is usually less “tightly” wrapped enhancing the accessibility of the transcription machinery. Histones can also be ribosylated. Collected data suggests that in Plasmodium ADP-ribosylation can be performed by sirtuins following deacetylation (see bottom red panel). However it has been recently shown for TbSIR2rp1 that ADP-ribosylation can occur independently of, though at a much slower rate than the deacetylation reaction. In addition to NAD+-dependent sirtuins (middle panel – Effectors) P. falciparum genome contains other histone deacetylases which are listed (HDACs). The product of deacetylation by any of the HDACs is a non-acetylated histone residue. Global deacetylation usually leads to chromatin condensation yielding transcriptionally inactive (hetero)chromatin. Additional deacetylation products are nicotinamide and 2′-O-acetyl-ADP ribose in case of sirtuins and acetate for the remaining HDACs. Histone acetylases (HATs) complete the cycle by performing histone acetylation using acetyl-CoA as a co-substrate. (For interpretation of the references to color in this figure legend, the reader is referred to the web version of the article.)
Paper: Sirtuins of parasitic protozoa: In search of function(s). Agnieszka A. Religa, et al. Mol Biochem Parasitol. 2012 Oct;185(2-2):71-88. PMC3484402, F5
Pathway figure: Acetylation/deacetylation pathway in P
